Transcription factor: ARX (aristaless related homeobox)
Species: Homo sapiens
Database: CollecTRI
Content: signed transcription factor to target gene interactions collected from curated and text-mined resources

Activated targets (10):
- TGFB3 (transforming growth factor beta 3): ExTRI, NTNU curated; PMID 22355284
- KDM5C (lysine demethylase 5C): GOA, TRRUST; PMID 23246292, 31691806
- ACKR3 (atypical chemokine receptor 3): ExTRI, NTNU curated; PMID 22355284
- LMO3 (LIM domain only 3): ExTRI, NTNU curated; PMID 22355284
- IGF1 (insulin like growth factor 1): ExTRI, NTNU curated; PMID 22355284
- ETS2 (ETS proto-oncogene 2, transcription factor): NTNU curated; PMID 22355284
- MEIS1 (Meis homeobox 1): NTNU curated; PMID 22355284
- EGR1 (early growth response 1): NTNU curated; PMID 22355284
- PHLDA1 (pleckstrin homology like domain family A member 1): ExTRI, NTNU curated; PMID 22355284
- PLPP1 (phospholipid phosphatase 1): ExTRI, NTNU curated; PMID 22355284

Repressed targets (7):
- SHOX2 (SHOX homeobox 2): ExTRI, GOA, TRRUST; PMID 22194193, 23771350
- RASGEF1B (RasGEF domain family member 1B): ExTRI, NTNU curated; PMID 22355284
- SLIT2 (slit guidance ligand 2): ExTRI, NTNU curated; PMID 22355284
- EBF3 (EBF transcription factor 3): NTNU curated, SIGNOR; PMID 19627984, 22355284
- LMO1 (LIM domain only 1): ExTRI, GOA, NTNU curated, TRRUST; PMID 22194193, 22355284, 23771350
- PAX4 (paired box 4): ExTRI, GOA, NTNU curated, TRRUST; PMID 15930104, 23771350
- HMGN3 (high mobility group nucleosomal binding domain 3): ExTRI, NTNU curated; PMID 22355284

Targets with no sign in the literature, counted as activated by default (11):
- LGI1 (leucine rich glioma inactivated 1): ExTRI; PMID 22355284
- SCT (secretin): ExTRI; PMID 22570716
- SHH (sonic hedgehog signaling molecule): ExTRI; PMID 24968361
- GAST (gastrin): ExTRI; PMID 22570716
- GCG (glucagon): ExTRI, NTNU curated; PMID 16988001, 21824254
- ARX (aristaless related homeobox): ExTRI; PMID 22194193, 23382704
- GHRL (ghrelin and obestatin prepropeptide): ExTRI; PMID 21856296
- DLX1 (distal-less homeobox 1): ExTRI; PMID 18923043
- SLC12A5 (solute carrier family 12 member 5): ExTRI; PMID 22355284
- CHGA (chromogranin A): ExTRI; PMID 22570716
- SST (somatostatin): ExTRI; PMID 21856296
